Reaction: (R)-littorine + CoA = phenyllactatyl-CoA + tropine
Not balanced or not checked.
Compounds:
- (R)-littorine (MNXM5812; chebi:234341), C17H24NO3, charge 1, SMILES C[NH+]1[C@@H]2CC[C@H]1C[C@@H](OC(=O)[C@H](O)CC1=CC=CC=C1)C2
- CoA (MNXM727276; chebi:57287), C21H32N7O16P3S, charge -4, SMILES CC(C)(COP(=O)([O-])OP(=O)([O-])OC[C@H]1O[C@@H](N2C=NC3=C2N=CN=C3N)[C@H](O)[C@@H]1OP(=O)([O-])[O-])[C@@H](O)C(=O)NCCC(=O)NCCS
- phenyllactatyl-CoA (MNXM589156; seedM:cpd25901), C30H46N7O18P3S, charge -4, SMILES CC(C)(COP(=O)([O-])OP(=O)([O-])OC[C@H]1O[C@@H](N2C=NC3=C(N)N=CN=C32)[C@H](O)[C@@H]1OP(=O)([O-])[O-])[C@@H](O)C(=O)NCCC(=O)NCCSC(=O)C(O)CC1CCCCC1
- tropine (MNXM733338; chebi:57554), C8H16NO, charge 1, SMILES C[NH+]1[C@@H]2CC[C@H]1C[C@@H](O)C2

The same reaction in each source database:
- ModelSEED: Tropine + phenyllactatyl-CoA = CoA + 6 H+ + Littorine

Names: RXN-8254.c; tropine acyltransferase
EC numbers: 2.3.1.185 (tropine acyltransferase)
Source identifiers: ModelSEED rxn24723
MetaNetX MNXR177136
